Drug group: Tebipenem pivoxil
KEGG drug group DG03012

## Class
* Antibacterial
* DG01710  beta-Lactam antibiotic
* DG01713  Penicillin skeleton group
* DG01458  Carbapenem

## Members
* D09598  Tebipenem pivoxil (JAN/USAN/INN)  <JP>
* D11421  Tebipenem pivoxil hydrobromide (USAN)

## Comment
* ATC code: J01DH06
